Reaction: (2E,6Z,9Z)-dodecatrienoyl-CoA = (3Z,6Z,9Z)-dodecatrienoyl-CoA
Not balanced or not checked.

The same reaction in each source database:
- BiGG: (2E,6Z,9Z)-dodecatrienoyl-CoA = (3Z,6Z,9Z)-dodecatrienoyl-CoA

Names: Delta-3(Z)-Delta-2(E)-enoyl-CoA isomerase (12:3(3Z,6Z,9Z))

Source identifiers: BiGG ECOAI123_3Z6Z9Z_m, BiGG ECOAI123_3Z6Z9Z_x
MetaNetX MNXR156120
